4-methylumbelliferyl acetate
Homo sapiens, Comparative Toxicogenomics Database, MeSH C032078

4-methylumbelliferyl acetate results in increased activity of protein:
- CALR (PMID 20188080)
- TXN (PMID 24103856)

4-methylumbelliferyl acetate results in increased expression of protein:
- VEGFA (PMID 24103856)

Interactions in context:
- Atropine inhibits the reaction [CES1 protein results in increased hydrolysis of 4-methylumbelliferyl acetate] (PMID 9311626)
- CES1 protein results in increased hydrolysis of 4-methylumbelliferyl acetate (PMID 9311626)
- Cocaine inhibits the reaction [CES1 protein results in increased hydrolysis of 4-methylumbelliferyl acetate] (PMID 9311626)
- tropacocaine inhibits the reaction [CES1 protein results in increased hydrolysis of 4-methylumbelliferyl acetate] (PMID 9311626)
- CES2 protein results in increased hydrolysis of 4-methylumbelliferyl acetate (PMID 9169443)

Effects on cell and tissue processes:
- 4-methylumbelliferyl acetate results in decreased reactive oxygen species metabolic process, in Blood, Leukocytes, Mononuclear (PMID 24103856)
